Regulon: CD1503 regulon
Organism: Clostridium difficile 630
Source: RegPrecise 3
Regulator type: Transcription factor
Size: 3 genes in 1 operons
Method: comparative genomics reconstruction; positions are relative to the first gene's start codon
Biological process: Multidrug resistance; Multidrug efflux
Regulator family: GntR/Others
Regulator locus tag: CD1503
Regulog: CD1503 - Clostridia-2

Regulated operons:
- CD1503-lp_2743-lp_2744. Site: TATAGTTAATTAGTTGAGTAACTAACTAAT at -47 (score 6.8). Genes: CD1503: Transcriptional regulator, GntR family; lp_2743 (CD1504): ABC-type multidrug transport system, ATPase component; lp_2744 (CD1505): ABC-type multidrug transport system, permease component.
